SynGO synapse annotation of Rps6kb1
GO-CAM causal activity model. Organism: Rattus norvegicus.
Rationale: In dendrites (c and d), Thr-389-P p70S6K was present in a subset of dendritic spines as revealed by double labeling for actin filaments. The authors speculate the morphology of Thr-389-P p70S6K-immunoreactive puncta in dendritic shafts was similar to the morphology of hotspots of dendritic translation demonstrated in other papers in similarly cultured primary hippocampal neurons.. Experimental description: hippocampal neurons were prepared from E18 Sprague-Dawley rat embryos.
Gene products: Rps6kb1

Annotated activities:
1. activity of Rps6kb1 [cell-based assay, confocal microscopy, immunodetection assay: PMID 14623952]
   occurs in: postsynapse (part of hippocampal formation) [PMID 14623952]